POLR3E
Organism: Homo sapiens
Identifier: Q9NVU0
Protein name: DNA-directed RNA polymerase III subunit RPC5

Regulation collected from pathway and interaction resources:
- ATM (Serine-protein kinase ATM) acts on POLR3E [SPIKE; PMID 17525332]
- MYC (Myc proto-oncogene protein) activates POLR3E [SPIKE; PMID 17093053]
- Signalling regulators without a cited paper, each activates POLR3E: NFIA, NFIB, NFIC, NFIX, SSB [Wang]
- Binding partners, no direction known: POLR2E [HINT, Wang; PMID 26496610, 33558764, 33961781, 35271311]; POLR2F [HINT, Wang; PMID 26496610, 33961781, 35271311]; POLR2H [HINT, Wang; PMID 26496610, 35271311]; POLR2K [HINT, Wang; PMID 26496610, 33558766, 35271311]; POLR2L [HINT, Wang; PMID 33558764, 33961781, 35271311, 37165065]; POLR3A [HINT, HPRD, Wang; PMID 26496610, 33961781, 35271311, 12391170]; POLR3B [HINT, Wang; PMID 26496610, 33335104, 33558764, 33558766, 33674783, 33961781, 34675218, 35271311, 37165065]; POLR3D [HINT, HPRD, Wang; PMID 12391170, 26496610, 33335104, 33558764, 33558766, 33674783, 33961781, 34675218, 35271311, 37165065]; POLR3F [HINT, Wang; PMID 26496610, 33961781, 35271311, 37165065]; POLR3G [HINT, InnateDB; PMID 26496610, 33961781, 35271311, 19631370]; POLR3H [HINT, Wang; PMID 26496610, 33961781, 35271311]

Intercellular roles and location: intracellular